MNXR170016: reaction in the MetaNetX namespace

Reaction: reduced [NADPH--hemoprotein reductase] + 7-dehydrocholesterol + O2 = oxidized [NADPH--hemoprotein reductase] + cholesta-5,7-dien-3beta,25-diol + H2O
Not balanced or not checked.
Compounds:
- reduced [NADPH--hemoprotein reductase] (MNXM1090405; rheaG:11964)
- 7-dehydrocholesterol (MNXM730454; chebi:17759), C27H44O, charge 0, SMILES CC(C)CCC[C@@H](C)[C@H]1CC[C@H]2C3=CC=C4C[C@@H](O)CC[C@]4(C)[C@H]3CC[C@]12C
- O2 (MNXM735438; chebi:15379), O2, charge 0, SMILES O=O
- oxidized [NADPH--hemoprotein reductase] (MNXM1090406; rheaG:11965)
- cholesta-5,7-dien-3beta,25-diol (MNXM745142; chebi:137057), C27H44O2, charge 0, SMILES C[C@H](CCCC(C)(C)O)[C@H]1CC[C@H]2C3=CC=C4C[C@@H](O)CC[C@]4(C)[C@H]3CC[C@]12C
- H2O (WATER; mnx:WATER), H2O, charge 0, SMILES [H]O[H]

The same reaction in each source database:
- Rhea 53240: 7-dehydrocholesterol + reduced [NADPH--hemoprotein reductase] + O2 = cholesta-5,7-dien-3beta,25-diol + oxidized [NADPH--hemoprotein reductase] + H2O + H(+)
